# X-Pro dipeptidyl-peptidase
KEGG ortholog K01281
Symbol: pepX
EC: 3.4.14.11

Functional classification
* KEGG Orthology (KO) > Brite Hierarchies > Protein families: metabolism > Peptidases and inhibitors
* Enzymes > 3. Hydrolases > 3.4  Acting on peptide bonds (peptidases) > 3.4.14  Dipeptidyl-peptidases and tripeptidyl-peptidases > 3.4.14.11  Xaa-Pro dipeptidyl-peptidase
* Peptidases and inhibitors > Serine peptidases > Family S15

References
* Meyer-Barton EC et al. Cloning and sequence analysis of the X-prolyl-dipeptidyl-aminopeptidase gene (pepX) from Lactobacillus delbruckii ssp. lactis DSM7290. Appl Microbiol Biotechnol 40:82-9 (1993) PMID:7765315
* Mayo B et al. Effect of X-Prolyl Dipeptidyl Aminopeptidase Deficiency on Lactococcus lactis. Appl Environ Microbiol 59:2049-55 (1993) PMID:16348982
